KLHL2: pathway-derived functional interactions
Reactome functional interaction network. Organism: Homo sapiens.

- KLHL2 is acted on by [catalysis] COPS2, COPS3, COPS4, COPS5, COPS6, COPS7A, COPS7B, COPS8, GPS1.
- KLHL2 is functionally linked, without direction, to [same complex, shared input] CAND1, CCDC22, COMMD1, NEDD8, UBE2M.
- KLHL2 is functionally linked, without direction, to [same complex] CUL3, RBX1.